Selenocysteinyl-tRNA(Sec) biosynthesis in Leptothrix cholodnii (strain ATCC 51168 / LMG 8142 / SP-6) (Leptothrix discophora (strain SP-6))

Class: Aminoacyl-tRNA biosynthesis

Sub-pathway: L-seryl-tRNA(Sec) from L-serine and tRNA(Sec)
Step 1 of 1: Serine--tRNA ligase, gene serS (Lcho_0692), UniProt B1Y0I6, EC 6.1.1.11
  tRNA(Ser) + L-serine + ATP = L-seryl-tRNA(Ser) + AMP + diphosphate + H(+) [RHEA:12292]
  tRNA(Sec) + L-serine + ATP = L-seryl-tRNA(Sec) + AMP + diphosphate + H(+) [RHEA:42580]
  Location: Cytoplasm
  Evidence for the pathway: by sequence model
